Primary immune checkpoint inhibitors in cells
Programmed death-1 pathway blockade produces a synergistic antitumor effect: combined application in ovarian cancer. Xinxin Zhu, et al. J Gynecol Oncol. 2017 Sep;28(5):e64. PMC5540723, Fig. 2

Primary immune checkpoint inhibitors in cells. T cells recognize the MHC-antigen complex through TCR. The ligation of PD-1 with PD-L1/PD-L2 triggers a negative signal in T cells. CTLA-4 competes with CD28 to bind to the costimulatory molecules B7-1 and B7-2 on APCs, mediating an inhibitory signal that leads to the suppression of T cell activation. IgV-like regions are depicted in blue and IgC-like regions in green.APC, antigen-presenting cell; CD, cluster of differentiation; CTLA-4, cytotoxic T-lymphocyte-associated antigen-4; IgC, immunoglobulin constant; IgV, immunoglobulin variable; MHC, major histocompatibility complex; PD-1, programmed death-1; PD-L1, programmed death-ligand 1; PD-L2, programmed death-ligand 2; TCR, T cell receptor.

Candidate Homo sapiens genes, from OCR of the figure and alias matching: APC, CD80, PDCD1LG2, CD274, CD86, CTLA4, TRA, CD28, TRG, PDCD1, TRD, TRB
